Acetylcholine inhibits contraction of outer hair cells

Organism: Homo sapiens
Source: Reactome R-HSA-9667769

Part of: Sensory processing of sound by outer hair cells of the cochlea

Outer hair cells (OHCs) are synapsed with efferent cholinergic medial olivocochlear fibers (reviewed in Fritzsch and Elliott 2017, Fuchs and Lauer 2019). Acetylcholine released at the synapse binds an unusual, nicotine-antagonized, nicotinic receptor comprising CHRNA9 and CHRNA10. Upon binding acetylcholine, CHRNA9:CHRNA10 transports calcium ions into the OHC. The calcium activates nearby SK2 potassium channels (KCNN2, small potassium current channels) and BK potassium channels (KCNMA1:KCNMB1, big potassium current channels) which extrude potassium ions, hyperpolarize the OHC, and inhibit activation of the OHC.
The overall effects of acetylcholine on OHCs are complex. OHCs exhibit fast motility caused by voltage effect on SLC26A5 and slow motility caused by cytoskeleton organization.
Evidence (PubMed): 28484373, 30082454

Steps in order:

(1) CHRNA9:CHRNA10 binds acetylcholine
CHRNA9:CHRNA10, an unusual nicotinic acetylcholine receptor that is blocked (rather than activated) by nicotine, binds acetylcholine that is secreted by efferent neurons of the olivocochlear complex that form synapses with basal regions of outer hair cells (OHCs) (inferred from rat homologs).
Inputs: AcCho [extracellular region] + CHRNA9:CHRNA10 [plasma membrane]
Outputs: CHRNA9:CHRNA10:AcCho [plasma membrane]
Where:
  AcCho = acetylcholine
  CHRNA9:CHRNA10 = complex of 3 CHRNA10, 2 CHRNA9
  CHRNA9:CHRNA10:AcCho = complex of AcCho, CHRNA9:CHRNA10
Evidence (PubMed): 11752216
Next: step 2

(2) CHRNA9:CHRNA10:AcCho transports Ca2+ from the extracellular region to the cytosol
In response to binding acetylcholine (AcCho), the CHRNA9:CHRNA10 receptor transports calcium ions from the extracellular region to the cytosol (inferred from rat homologs). CHRNA9:CHRNA10 receptors are clustered at cholinergic synapses in the basal region of outer hair cells (OHCs) (inferred from rat homologs). The influx of calcium causes opening of SK2 channels (KCNN2) and BK channels (KCNMA1:KCNMB1), efflux of potassium ions, hyperpolarization, and inhibition of contraction of the OHCs.
Inputs: Ca2+ [extracellular region]
Outputs: Ca2+ [cytosol]
Catalyst: CHRNA9:CHRNA10:AcCho [plasma membrane], calcium channel activity (active unit: CHRNA9:CHRNA10)
Next: step 3, step 4

(3) KCNN2 transports K+ from the cytosol to the extracellular region
Small potassium current channels (SK2 channels, KCNN2 tetramers) in outer hair cells (OHCs) open in response to cytosolic calcium and transport potassium ions from the cytosol to the extracellular region, resulting in hyperpolarization and inhibition of contraction of the OHC (inferred from the mouse homolog).
Inputs: K+ [cytosol]
Outputs: K+ [extracellular region]
Catalyst: SK2 tetramer [plasma membrane], calcium-activated potassium channel activity
Where:
  SK2 tetramer = complex of 4 KCNN2

(4) KCNMA1:KCNMB1 transports potassium ions from the cytosol to the extracellular region
Big potassium current channels (BK channels, tetramers of KCNMA1:KCNMB1) in outer hair cells (OHCs) open in response to an influx of calcium ions, thereby causing an efflux of potassium ions which hyperpolarizes the OHC and prevents the OHC from contracting (inferred from mouse homologs and rat homologs).
Inputs: K+ [cytosol]
Outputs: K+ [extracellular region]
Catalyst: KCNMA1:KCNMB1 [plasma membrane], calcium-activated potassium channel activity (active unit: KCNMA1)
Activated by: Ca2+ [cytosol]
Where:
  KCNMA1:KCNMB1 = complex of 4 KCNMA1, 4 KCNMB1

Members (5): CHRNA10, CHRNA9, KCNMA1, KCNMB1, KCNN2